STUB1: pathway-derived functional interactions
Reactome functional interaction network. Organism: Homo sapiens.

STUB1 acts on [catalysis, same complex, shared input] RPS27A, UBA52, UBB, UBC.
STUB1 acts on [catalysis] CDC37, ERBB2, ERBIN, GPR37, HSP90AA1, PRKN, PTEN.
STUB1 is acted on by [activation, same complex, shared input] RIPK1.
STUB1 is acted on by [activation] CASP8, CFLAR, FADD, FAS, FASLG, TNFRSF10A, TNFRSF10B, TNFSF10, TRADD, TRAF2.
STUB1 is functionally linked, without direction, to [same complex, same reaction, shared input] RIPK3, SNCA.
STUB1 is functionally linked, without direction, to [same complex, shared input] RUNX2, SMAD3, UBE2D3.
STUB1 is functionally linked, without direction, to [same reaction] BIRC2, BIRC3, OGT.
STUB1 is inhibited by (-) [inhibition] HSPA1B, HSPA1L, HSPA2, HSPA5, HSPA6, HSPA8, HSPA9.